1-(6-((3-methoxyestra-1,3,5(10)-trien-17-yl)amino)hexyl)-1H-pyrrole-2,5-dione
Mus musculus, Comparative Toxicogenomics Database, MeSH C060229

1-(6-((3-methoxyestra-1,3,5(10)-trien-17-yl)amino)hexyl)-1H-pyrrole-2,5-dione results in decreased activity of protein:
- Plcd1 (PMID 16618758)
- Trpc6 (PMID 11179201)

Interactions in context:
- 1-(6-((3-methoxyestra-1,3,5(10)-trien-17-yl)amino)hexyl)-1H-pyrrole-2,5-dione inhibits the reaction [deoxynivalenol results in increased secretion of CCK protein] (PMID 25787141)
- 1-(6-((3-methoxyestra-1,3,5(10)-trien-17-yl)amino)hexyl)-1H-pyrrole-2,5-dione inhibits the reaction [[Carbachol results in increased activity of CHRM1 protein] which results in increased abundance of Calcium] (PMID 18316702)
- 1-(6-((3-methoxyestra-1,3,5(10)-trien-17-yl)amino)hexyl)-1H-pyrrole-2,5-dione inhibits the reaction [deoxynivalenol results in increased secretion of GCG protein alternative form] (PMID 25787141)
- 1-(6-((3-methoxyestra-1,3,5(10)-trien-17-yl)amino)hexyl)-1H-pyrrole-2,5-dione inhibits the reaction [[[6alpha-ethyl-23(S)-methylcholic acid binds to and results in increased activity of GPBAR1 protein] which results in increased activity of GNAS protein] which results in increased hydrolysis of Phosphatidylinositols] (PMID 23022524)
- 1-(6-((3-methoxyestra-1,3,5(10)-trien-17-yl)amino)hexyl)-1H-pyrrole-2,5-dione inhibits the reaction [[[Oleanolic Acid binds to and results in increased activity of GPBAR1 protein] which results in increased activity of GNAS protein] which results in increased hydrolysis of Phosphatidylinositols] (PMID 23022524)
- 1-(6-((3-methoxyestra-1,3,5(10)-trien-17-yl)amino)hexyl)-1H-pyrrole-2,5-dione inhibits the reaction [ginsenoside Rg1 inhibits the reaction [Lipopolysaccharides results in increased expression of IL1B]] (PMID 22214447)
- 1-(6-((3-methoxyestra-1,3,5(10)-trien-17-yl)amino)hexyl)-1H-pyrrole-2,5-dione inhibits the reaction [di-n-butyltin results in increased expression of IL6 mRNA] (PMID 24631921)
- 1-(6-((3-methoxyestra-1,3,5(10)-trien-17-yl)amino)hexyl)-1H-pyrrole-2,5-dione inhibits the reaction [di-n-butyltin results in increased expression of IL6 protein] (PMID 24631921)
- 1-(6-((3-methoxyestra-1,3,5(10)-trien-17-yl)amino)hexyl)-1H-pyrrole-2,5-dione inhibits the reaction [[4-(3-3,4-p-menthadien-(1,8)-yl)olivetol co-treated with Glucose] results in increased secretion of INS1 protein] (PMID 31054273)
- 1-(6-((3-methoxyestra-1,3,5(10)-trien-17-yl)amino)hexyl)-1H-pyrrole-2,5-dione inhibits the reaction [[O-1602 compound co-treated with Glucose] results in increased secretion of INS1 protein] (PMID 31054273)
- 1-(6-((3-methoxyestra-1,3,5(10)-trien-17-yl)amino)hexyl)-1H-pyrrole-2,5-dione inhibits the reaction [LEP protein results in increased transport of Calcium] (PMID 20107083)
- 1-(6-((3-methoxyestra-1,3,5(10)-trien-17-yl)amino)hexyl)-1H-pyrrole-2,5-dione inhibits the reaction [desnitroimidacloprid results in increased phosphorylation of MAPK1 protein] (PMID 12460746)
- 1-(6-((3-methoxyestra-1,3,5(10)-trien-17-yl)amino)hexyl)-1H-pyrrole-2,5-dione inhibits the reaction [desnitroimidacloprid results in increased phosphorylation of MAPK3 protein] (PMID 12460746)
- 1-(6-((3-methoxyestra-1,3,5(10)-trien-17-yl)amino)hexyl)-1H-pyrrole-2,5-dione inhibits the reaction [ginsenoside Rg1 inhibits the reaction [Lipopolysaccharides results in increased expression of NOS2]] (PMID 22214447)
- 1-(6-((3-methoxyestra-1,3,5(10)-trien-17-yl)amino)hexyl)-1H-pyrrole-2,5-dione inhibits the reaction [Serotonin results in increased phosphorylation of PPP1R1B protein] (PMID 11880652)
- 1-(6-((3-methoxyestra-1,3,5(10)-trien-17-yl)amino)hexyl)-1H-pyrrole-2,5-dione promotes the reaction [Corticosterone results in increased activity of PRKCA protein] (PMID 16581232)
- 1-(6-((3-methoxyestra-1,3,5(10)-trien-17-yl)amino)hexyl)-1H-pyrrole-2,5-dione inhibits the reaction [ginsenoside Rg1 inhibits the reaction [Lipopolysaccharides results in increased expression of PTGS2]] (PMID 22214447)
- 1-(6-((3-methoxyestra-1,3,5(10)-trien-17-yl)amino)hexyl)-1H-pyrrole-2,5-dione inhibits the reaction [ginsenoside Rg1 inhibits the reaction [Lipopolysaccharides results in increased expression of TNF]] (PMID 22214447)
- 1-(6-((3-methoxyestra-1,3,5(10)-trien-17-yl)amino)hexyl)-1H-pyrrole-2,5-dione inhibits the reaction [cinnamaldehyde results in increased activity of TRPA1 protein] (PMID 15046718)
- 1-(6-((3-methoxyestra-1,3,5(10)-trien-17-yl)amino)hexyl)-1H-pyrrole-2,5-dione inhibits the reaction [Carbachol results in increased activity of TRPC6 protein] (PMID 17603544)
- 1-(6-((3-methoxyestra-1,3,5(10)-trien-17-yl)amino)hexyl)-1H-pyrrole-2,5-dione inhibits the reaction [Menthol results in increased activity of TRPM8] (PMID 15046718)

Effects on cell and tissue processes:
- 1-(6-((3-methoxyestra-1,3,5(10)-trien-17-yl)amino)hexyl)-1H-pyrrole-2,5-dione inhibits the reaction [anandamide results in increased calcium ion import], in Taste Buds, Cells, Cultured (PMID 30241419)
- 1-(6-((3-methoxyestra-1,3,5(10)-trien-17-yl)amino)hexyl)-1H-pyrrole-2,5-dione affects calcium-mediated signaling, in Testis, Arteries, Muscle, Smooth, Vascular (PMID 22331418)
- 1-(6-((3-methoxyestra-1,3,5(10)-trien-17-yl)amino)hexyl)-1H-pyrrole-2,5-dione inhibits the reaction [4-(3-3,4-p-menthadien-(1,8)-yl)olivetol promotes the reaction [[Glucose affects cellular calcium ion homeostasis] which results in increased abundance of Calcium]], in Insulin-Secreting Cells, Cell Line, Intracellular Space (PMID 31054273)
- 1-(6-((3-methoxyestra-1,3,5(10)-trien-17-yl)amino)hexyl)-1H-pyrrole-2,5-dione inhibits the reaction [[acyl-ghrelin affects cellular calcium ion homeostasis] which results in increased abundance of Calcium], in Hypothalamus, Neurons, Intracellular Space (PMID 28877214)
- 1-(6-((3-methoxyestra-1,3,5(10)-trien-17-yl)amino)hexyl)-1H-pyrrole-2,5-dione inhibits the reaction [O-1602 compound promotes the reaction [[Glucose affects cellular calcium ion homeostasis] which results in increased abundance of Calcium]], in Insulin-Secreting Cells, Cell Line, Intracellular Space (PMID 31054273)
- 1-(6-((3-methoxyestra-1,3,5(10)-trien-17-yl)amino)hexyl)-1H-pyrrole-2,5-dione inhibits the reaction [O-1602 compound results in decreased response to deep water] (PMID 28800762)
- 1-(6-((3-methoxyestra-1,3,5(10)-trien-17-yl)amino)hexyl)-1H-pyrrole-2,5-dione inhibits the reaction [[O-1602 compound results in decreased response to deep water] which results in decreased expression of GRIA1 protein], in Prefrontal Cortex (PMID 28800762)
- 1-(6-((3-methoxyestra-1,3,5(10)-trien-17-yl)amino)hexyl)-1H-pyrrole-2,5-dione inhibits the reaction [[O-1602 compound results in decreased response to deep water] which results in decreased expression of GRIN2A protein], in Prefrontal Cortex (PMID 28800762)
